Left side:
- (9Z)-hexadecenoyl-CoA [palmitoleoyl-CoA(4−)]: CHEBI:61540; formula C37H60N7O17P3S, charge -4; SMILES CCCCCC/C=C\CCCCCCCC(=O)SCCNC(=O)CCNC(=O)[C@H](O)C(C)(C)COP(=O)([O-])OP(=O)([O-])OC[C@H]1O[C@@H](n2cnc3c(N)ncnc32)[C@H](O)[C@@H]1OP(=O)([O-])[O-]
- oxidized [electron-transfer flavoprotein]: GENERIC:10685; reactive part FAD (CHEBI:57692)
- H(+) [hydron]: CHEBI:15378; formula H, charge 1; SMILES [H+]
Right side:
- (2E,9Z)-hexadecadienoyl-CoA [(2E,9Z)-hexadecadienoyl-CoA(4−)]: CHEBI:77549; formula C37H58N7O17P3S, charge -4; SMILES CCCCCC/C=C\CCCCC/C=C/C(=O)SCCNC(=O)CCNC(=O)[C@H](O)C(C)(C)COP(=O)([O-])OP(=O)([O-])OC[C@H]1O[C@@H](n2cnc3c(N)ncnc32)[C@H](O)[C@@H]1OP(=O)([O-])[O-]
- reduced [electron-transfer flavoprotein]: GENERIC:10686; reactive part FADH2 (CHEBI:58307)
Reaction SMILES (left to right): CCCCCC/C=C\CCCCCCCC(=O)SCCNC(=O)CCNC(=O)[C@H](O)C(C)(C)COP(=O)([O-])OP(=O)([O-])OC[C@H]1O[C@@H](N2C=NC3=C2N=CN=C3N)[C@H](O)[C@@H]1OP(=O)([O-])[O-].CC1=CC2=C(C=C1C)N(C[C@H](O)[C@H](O)[C@H](O)COP(=O)([O-])OP(=O)([O-])OC[C@H]1O[C@@H](N3C=NC4=C3N=CN=C4N)[C@H](O)[C@@H]1O)C1=NC(=O)[N-]C(=O)C1=N2.[H+]>>CCCCCC/C=C\CCCCC/C=C/C(=O)SCCNC(=O)CCNC(=O)[C@H](O)C(C)(C)COP(=O)([O-])OP(=O)([O-])OC[C@H]1O[C@@H](N2C=NC3=C2N=CN=C3N)[C@H](O)[C@@H]1OP(=O)([O-])[O-].CC1=CC2=C(C=C1C)N(C[C@H](O)[C@H](O)[C@H](O)COP(=O)([O-])OP(=O)([O-])OC[C@H]1O[C@@H](N3C=NC4=C3N=CN=C4N)[C@H](O)[C@@H]1O)C1=C(N2)C(=O)NC(=O)N1
Status: approved, chemically balanced.

Enzymes curated in Swiss-Prot (13 proteins, 6 organisms):
- Homo sapiens (Human): ACADL, Long-chain specific acyl-CoA dehydrogenase, mitochondrial (P28330; physiological direction left-to-right; experimental; PMID:17564966); ACADVL, Very long-chain acyl-CoA dehydrogenase, mitochondrial (P49748; physiological direction left-to-right; experimental; PMID:17564966); ACAD9, Complex I assembly factor ACAD9, mitochondrial (Q9H845; physiological direction left-to-right; experimental; PMID:16020546, PMID:17564966, PMID:24158852)
- Bos taurus (Bovine): ACADVL, Very long-chain specific acyl-CoA dehydrogenase, mitochondrial (P48818; physiological direction left-to-right; by similarity)
- Macaca fascicularis (Crab-eating macaque) (Cynomolgus monkey): ACADL, Long-chain specific acyl-CoA dehydrogenase, mitochondrial (Q60HI0; physiological direction left-to-right; by similarity); ACADVL, Very long-chain specific acyl-CoA dehydrogenase, mitochondrial (Q8HXY7; physiological direction left-to-right; by similarity)
- Mus musculus (Mouse): Acadvl, Very long-chain specific acyl-CoA dehydrogenase, mitochondrial (P50544; physiological direction left-to-right; by similarity); Acadl, Long-chain specific acyl-CoA dehydrogenase, mitochondrial (P51174; physiological direction left-to-right; by similarity); Acad9, Complex I assembly factor ACAD9, mitochondrial (Q8JZN5; physiological direction left-to-right; by similarity)
- Rattus norvegicus (Rat): Acad9, Complex I assembly factor ACAD9, mitochondrial (B1WC61; physiological direction left-to-right; by similarity); Acadl, Long-chain specific acyl-CoA dehydrogenase, mitochondrial (P15650; physiological direction left-to-right; by similarity); Acadvl, Very long-chain specific acyl-CoA dehydrogenase, mitochondrial (P45953; physiological direction left-to-right; by similarity)
- Sus scrofa (Pig): ACADL, Long-chain specific acyl-CoA dehydrogenase, mitochondrial (P79274; physiological direction left-to-right; by similarity)

Literature: PMID:16020546, PMID:17374501

These participants make up RHEA:47304: (9Z)-hexadecenoyl-CoA + oxidized [electron-transfer flavoprotein] + H(+) = (2E,9Z)-hexadecadienoyl-CoA + reduced [electron-transfer flavoprotein]
Gene Ontology function: GO:0004466 long-chain fatty acyl-CoA dehydrogenase activity
Specific form of: a long-chain 2,3-saturated fatty acyl-CoA + oxidized [electron-transfer flavoprotein] + H(+) = a long-chain (2E)-enoyl-CoA + reduced [electron-transfer flavoprotein] (RHEA:17721)
